# FBN1
Type: protein
Organism: Homo sapiens
Identifier: P35555
Protein name: Fibrillin-1

Curated causal relations that act on it:
WNT3A (Protein Wnt-3a) stabilizes FBN1 (indirect).
  Evidence (PMID 17943183; Mus musculus; Regulation): Wnt3a markedly stimulated matrix assembly of microfibrillar proteins, including Fbn-1, by cultured fibroblasts, suggesting that Wnts contribute to increased microfibrillar matrices in Tsk skin.Wnt3a stimulates Fbn-1 matrix formation.

all-cis-5,8,11,14,17-icosapentaenoic acid (small molecule) increases the expression of FBN1 (indirect).
  Evidence (PMID 16467281; Homo sapiens; Regulation of expression): It was found that EPA increased collagen and elastic fibers (tropoelastin and fibrillin-1) expression by increasing transformin growth factor-beta expression in aged human skin.

LTBP2 (Latent-transforming growth factor beta-binding protein 2) up-regulates the activity of FBN1 by binding.
  Evidence (PMID 19681046; Homo sapiens, fibroblast; Regulation): LTBP-2 interacts with fibrillin-1. The association of LTBP-2 with the ECM always coincided with that of fibrillin-1, and in fibroblast cultures the appearance of fibrillar fibrillin-1 structures preceded the assembly of LTBP-2 network.

DCN (Decorin) increases the expression of FBN1 by transcriptional regulation (indirect).
  Evidence (PMID 17200203; Rattus norvegicus, NRK cell; Regulation): Decorin Induces Fibrillin-1 Protein Expression in NRK Cells via IGF-IR. we report a novel mechanism of action that involves two key molecules: decorin, a small leucine-rich proteoglycan, and the IGF-IR. These two players, together with the downstream signaling pathway evoked by decorin-mediated activation of the receptor, lead to an enhanced translation of fibrillin-1 and its deposition in the extracellular environment both in vitro and in vivo.

IGF1 (Insulin-like growth factor 1) increases the expression of FBN1 by transcriptional regulation (indirect).
  Evidence (PMID 17200203; Rattus norvegicus; Regulation of expression): Decorin and IGF-I induce fibrillin-1 protein synthesis in normal rat kidney fibroblasts

IGF1R (Insulin-like growth factor 1 receptor) increases the expression of FBN1 by transcriptional regulation (indirect).
  Evidence (PMID 17200203; Rattus norvegicus, NRK cell; Indirect:regulation of expression): Decorin and IGF-I induce fibrillin-1 protein synthesis in normal rat kidney fibroblasts

IL1A (Interleukin-1 alpha) represses the expression of FBN1 by transcriptional regulation (indirect).
  Evidence (PMID 9036927; Homo sapiens, fibroblast; Regulation): UVB irradiation (50 mJ) of cultured skin fibroblasts suppressed fibrillin mRNA by 50%, consistent with a direct effect of radiation. UVB irradiation (50 mJ) of cultured skin fibroblasts suppressed fibrillin mRNA by 50%, consistent with a direct effect of radiation. Addition to the cultured fibroblasts of several cytokines upregulated by UVB showed that IL-1alpha had no effect on fibrillin mRNA in unirradiated cells, but in irradiated cells, this cytokine enhanced the suppression of fibrillin mRNA.